Causal activity model. Organism: Mus musculus.

1. DNA-binding transcription activator activity, RNA polymerase II-specific, enabled by Zfp212 [mutant phenotype: PMID 34815492]
   input: Atxn10 [PMID 34815492]; Ppp2r2b [PMID 34815492]; Prkcg [PMID 34815492]; Pld3 [PMID 34815492]
   occurs in: nucleus [PMID 34815492]; cerebellum [PMID 34815492]
   part of: positive regulation of transcription by RNA polymerase II [PMID 34815492]

2. DNA-binding transcription activator activity, RNA polymerase II-specific, enabled by Zfp212 [direct assay: PMID 34815492]
   input: Pld3 [PMID 34815492]
   occurs in: nucleus [PMID 34815492]; neuron [PMID 34815492]
   part of: positive regulation of transcription by RNA polymerase II [PMID 34815492]

3. activity of Zfp212 [mutant phenotype: PMID 34815492]
   is causally upstream of or within step 4 (neuron apoptotic process) [mutant phenotype: PMID 34815492]

4. neuron apoptotic process
   occurs in: Purkinje cell [PMID 34815492]; cerebellum [PMID 34815492]

5. activity of Zfp212 [mutant phenotype: PMID 34815492]
   is causally upstream of or within step 6 (dendrite development) [mutant phenotype: PMID 34815492]

6. dendrite development
   occurs in: Purkinje cell [PMID 34815492]; cerebellum [PMID 34815492]

7. activity of Zfp212 [mutant phenotype: PMID 34815492]
   is causally upstream of or within general adaptation syndrome, behavioral process [mutant phenotype: PMID 34815492]

8. activity of Zfp212 [mutant phenotype: PMID 34815492]
   is causally upstream of or within neuromuscular process controlling balance [mutant phenotype: PMID 34815492]

9. activity of Zfp212 [mutant phenotype: PMID 34815492]
   is causally upstream of or within walking behavior [mutant phenotype: PMID 34815492]

10. activity of Zfp212 [mutant phenotype: PMID 34815492]
   is causally upstream of or within response to alcohol [mutant phenotype: PMID 34815492]
Other statements:
- Zfp212 (located in nucleus) [sequence orthology: PMID 34815492]

Gene products: Atxn10, Pld3, Ppp2r2b, Prkcg, Zfp212

Model: Zfp212 (MGI:MGI:2682609)